Pick1-Pkca complex, TPA (tissue plasminogen activator) treated
Rattus norvegicus, CORUM

A strong complex of Pick1-Pkca was observed when the cells were treated with TPA to activate PKC-alpha. In contrast to PKC-alpha , the binding of PICK1 to GluR2 was constitutive and did not require TPA treatment.

Functions: intracellular protein transport; protein targeting; protein transport; synaptic transmission; plasma membrane
Purification: anti tag coimmunoprecipitation
Reference: PMID 11466413

Subunits (2):
- Pick1 (protein interacting with PRKCA 1): PRKCA-binding protein
- Prkca (protein kinase C, alpha): Protein kinase C alpha type
